EC 1.1.1.258: 6-hydroxyhexanoate dehydrogenase (BRENDA)
Reaction: 6-hydroxyhexanoate + NAD+ = 6-oxohexanoate + NADH + H+
Class: Oxidoreductases > Acting on the CH-OH group of donors > With NAD+ or NADP+ as acceptor
Synonyms: 6-hydroxycaproate dehydrogenase, 6-hydroxycaproic acid dehydrogenase
BRENDA pathways: cyclohexanol degradation
KEGG pathways: Microbial metabolism in diverse environments
MetaCyc pathways: cyclohexanol degradation

Protein in Acinetobacter sp.: studied in [Donoghue 1975]
Natural substrates and products in Acinetobacter sp.: 6-hydroxyhexanoate + NAD+ <=> 6-oxohexanoate + NADH (involved in the degradation pathway from cyclohexanol to adipate) [Donoghue 1975]
Cofactors in Acinetobacter sp.: NAD+ (can not be replaced by NADP+) [Donoghue 1975]
Specific activity in Acinetobacter sp.: 0.03 µmol/min/mg [Donoghue 1975]
Source tissue in Acinetobacter sp.: culture condition:cyclohexanol-grown cell (induction of enzyme synthesis by growth in cyclohexanol containing medium) [Donoghue 1975]
Storage in Acinetobacter sp.: very labile to storage [Donoghue 1975]

Protein in Acinetobacter sp. NCIB 9871: studied in [Donoghue 1975]
Natural substrates and products in Acinetobacter sp. NCIB 9871: 6-hydroxyhexanoate + NAD+ <=> 6-oxohexanoate + NADH (involved in the degradation pathway from cyclohexanol to adipate) [Donoghue 1975]

Protein in Nocardia globerula / Nocardia globerula CL1: studied in [Donoghue 1975]
Natural substrates and products in Nocardia globerula / Nocardia globerula CL1: 6-hydroxyhexanoate + NAD+ <=> 6-oxohexanoate + NADH [Donoghue 1975]

References:
[Donoghue 1975] Donoghue, N.A.; Trudgill, P.W. The metabolism of cyclohexanol by Acinetobacter NCIB 9871 (1975), Eur. J. Biochem., 60, 1-7.